Lef1 (lymphoid enhancer binding factor 1)
Mus musculus, PhosphoSitePlus regulatory sites

Protein type: DNA-binding; Transcription factor
UniProt: P27782

Modified sites with a known effect (1):
- K267 sumoylation: AIVTPQVkQEHPHTD | function: intracellular localization; activity, inhibited | process: transcription, inhibited | PMID 11731474
